# Hspd1
Organism: Mus musculus
Protein name: 60 kDa heat shock protein, mitochondrial

Receptors in cell-cell communication lists:
Aldh2 (Aldehyde dehydrogenase, mitochondrial): listed by Ding 2016
Dhfr (Dihydrofolate reductase): listed by Ding 2016
Mapk6 (Mitogen-activated protein kinase 6): listed by Ding 2016
Nr3c1 (Glucocorticoid receptor): listed by Ding 2016